Text mining of the figure suggests these Homo sapiens genes: TH, IL1B, IL6, MT-CO2, MAF

Caption: Schematic representation of the transcriptional modulation of the inflammatory response in PD. (A) Nuclear factor-kappa B (NF-κB) is subjected to tight regulation by the nuclear κ B inhibitor α (IκBα). Upon activation by pathogen-associated or damage-associated molecular patterns (PAMPs or DAMPs, respectively), the IκB kinase (IKK) targets IκBα for degradation, allowing NF-κB to transactivate the expression of proinflammatory genes. (B) Nuclear receptor related 1 protein (NURR1) controls the expression of essential genes for the survival of dopaminergic (DAergic) neurons, but also in glial cells has the potential to repress the activity of NF-κB when recruiting the corepressor complex CoREST. (C) Reduced levels of the enzyme RALDH1 in PD may impair proper synthesis of retinoic acid (RA), essential for the nigrostriatal pathway. Moreover, RA and its derivatives have shown to have key anti-inflammatory effects, that, therefore, would be lessened in PD. (D) NRF2 controls the transcription of antioxidant genes, thereby reducing the oxidative burst. NRF2 directly represses the transcription of the proinflammatory interleukin 1β (IL1β) and interleukin 6 (IL6). The overall effect of this transcription factor is to counteract the proinflammatory phenotype (M1) in favor of the anti-inflammatory (M2) phenotype.
Paper: Inflammation in Parkinson’s Disease: Mechanisms and Therapeutic Implications. Marta Pajares, et al. Cells. 2020 Jul;9(7):1687. PMC7408280, F3
Pathway figure: Transcriptional modulation of the inflammatory response in PD
